Organism: Lactobacillus brevis ATCC 367
Source: RegPrecise 3
Regulator type: Transcription factor
Regulation mode: repressor
Size: 4 genes in 1 operons
Method: comparative genomics reconstruction; positions are relative to the first gene's start codon

Regulated operons:
Operon araE-araK-araD-araA
  Sites: AAATTAATCCGAATAACAAA at -212 (score 4.4); TGATTTATGCGTACAAATAT at -183 (score 6.1)
  araE (LVIS_1743): L-arabinose-proton symporter
  araK (LVIS_1742): Ribulokinase (EC 2.7.1.16)
  araD (LVIS_1741): L-ribulose-5-phosphate 4-epimerase (EC 5.1.3.4)
  araA (LVIS_1740): L-arabinose isomerase (EC 5.3.1.4)

Regulon: AraR regulon
Biological process: Arabinose utilization
Effector: Arabinose
Regulator family: GntR/Others
Regulator locus tag: LVIS_1744
Regulog: AraR - Lactobacillaceae
